Kinetic measurements of one enzymatic reaction
Escherichia coli: 23S rRNA (pseudouridine1915-N3)-methyltransferase (EC 2.1.1.177), rlmH (P0A8I8). Source: Small methyltransferase RlmH assembles a composite active site to methylate a ribosomal pseudouridine (PMID 28428565).
  - forward direction

Reaction: S-Adenosyl-L-methionine + RlmH <-> Enzyme-ligand complex (SABIO-RK)